Pathway figure: An ageing innate immune system may predispose a patient to severe COVID-19
Paper: SARS-CoV-2, COVID-19 and the Ageing Immune System. Juliet M. Bartleson, et al. Nat Aging. ;1(9):769-782. PMC8570568, F3
Possible Homo sapiens genes, matched automatically to the figure's text: ACE2, NLRP3, PDC, IL6, TNF, IL16, CXCL10, CCL2
Possible Mus musculus genes, matched automatically to the figure's text: Ace2, Nlrp3, Ang2, Pdc, Il6, Tnf, Il16, Cxcl10, Ccl2

Caption: Consequences of the virus are indicated by black arrows, while consequences of ageing are indicated by red arrows. SARS-CoV-2 first enters cells by binding to ACE2, and viral entry then leads to the shedding of ACE2. Ageing may also be associated with reduced expression of ACE2, and the low expression of ACE2 after infection potentially mediates a pro-inflammatory state through the production of angiotensin (Ang) II. Severe COVID-19 has also been correlated with reduced type I IFN responses, a defect which may be compounded by aberrant type I IFN signaling with age. This could be made worse by the notable reduction in total number of pDCs found in severe COVID-19 patients. Aged pDCs also have a reduced ability to produce type I IFNs, and the pro-inflammatory nature of the SASP in older individuals desensitizes JAK/STAT signaling in innate immune cells. All of this would compound the loss of type I IFN signaling during severe COVID-19, ultimately leading to reduced expression of antiviral IFN-stimulated genes (ISGs) and permitting enhanced viral propagation. This viral replication leads to cell death and damage, causing the production of immunostimulatory DAMPs and PAMPs. Signaling in response to these signals generally activates the NF-κB transcription factor, which is also the main immune signaling pathway engaged by SASP mediatorsand the persistent basal stimulation of pattern recognition receptors in older adults. NF-κB signaling promotes production of pro-inflammatory cytokines. DAMPs linked to both aging and viral infection can also trigger activation of inflammasomes such as NLRP3, potentiating cytokines such as IL-1β and IL-18, as well as triggering further cell death through pyroptosis. SASP mediators and the autoimmune-prone environment associated with aging may also predispose aged individuals to a prothrombotic environment, and thrombosis and inflammation continue to promote one another in a feed-forward loop which further contributes to the hyperinflammatory, pathophysiological innate response that causes devastating outcomes observed in severe COVID-19.
